Vitamin K 3
Drosophila melanogaster, Comparative Toxicogenomics Database, MeSH D024483

Interactions in context:
- 18W affects the susceptibility to Vitamin K 3 (PMID 22715409)
- 5-HT1B affects the susceptibility to Vitamin K 3 (PMID 22715409)
- AB affects the susceptibility to Vitamin K 3 (PMID 22715409)
- ABD-A affects the susceptibility to Vitamin K 3 (PMID 22715409)
- ABD-B affects the susceptibility to Vitamin K 3 (PMID 22715409)
- ACXB affects the susceptibility to Vitamin K 3 (PMID 22715409)
- ACXC affects the susceptibility to Vitamin K 3 (PMID 22715409)
- ACXE affects the susceptibility to Vitamin K 3 (PMID 22715409)
- ADHR affects the susceptibility to Vitamin K 3 (PMID 22715409)
- ALARS-M affects the susceptibility to Vitamin K 3 (PMID 22715409)
- ANK2 affects the susceptibility to Vitamin K 3 (PMID 22715409)
- ARI-1 affects the susceptibility to Vitamin K 3 (PMID 22715409)
- ARPC1 affects the susceptibility to Vitamin K 3 (PMID 22715409)
- ASTC affects the susceptibility to Vitamin K 3 (PMID 22715409)
- ATPALPHA affects the susceptibility to Vitamin K 3 (PMID 22715409)
- AXN affects the susceptibility to Vitamin K 3 (PMID 22715409)
- BAZ affects the susceptibility to Vitamin K 3 (PMID 22715409)
- BEAT-IB affects the susceptibility to Vitamin K 3 (PMID 22715409)
- BEAT-IV affects the susceptibility to Vitamin K 3 (PMID 22715409)
- B-H1 affects the susceptibility to Vitamin K 3 (PMID 22715409)
- B-H2 affects the susceptibility to Vitamin K 3 (PMID 22715409)
- BI affects the susceptibility to Vitamin K 3 (PMID 22715409)
- BOWL affects the susceptibility to Vitamin K 3 (PMID 22715409)
- BR affects the susceptibility to Vitamin K 3 (PMID 22715409)
- BRP affects the susceptibility to Vitamin K 3 (PMID 22715409)
- BUN affects the susceptibility to Vitamin K 3 (PMID 22715409)
- C901 affects the susceptibility to Vitamin K 3 (PMID 22715409)
- CALX affects the susceptibility to Vitamin K 3 (PMID 22715409)
- CAPS affects the susceptibility to Vitamin K 3 (PMID 22715409)
- CAPU affects the susceptibility to Vitamin K 3 (PMID 22715409)
- CENG1A affects the susceptibility to Vitamin K 3 (PMID 22715409)
- CEP97 affects the susceptibility to Vitamin K 3 (PMID 22715409)
- CHAS affects the susceptibility to Vitamin K 3 (PMID 22715409)
- CHC affects the susceptibility to Vitamin K 3 (PMID 22715409)
- CHINMO affects the susceptibility to Vitamin K 3 (PMID 22715409)
- CNN affects the susceptibility to Vitamin K 3 (PMID 22715409)
- CR31822 affects the susceptibility to Vitamin K 3 (PMID 22715409)
- CR31824 affects the susceptibility to Vitamin K 3 (PMID 22715409)
- CYCE affects the susceptibility to Vitamin K 3 (PMID 22715409)
- DAR1 affects the susceptibility to Vitamin K 3 (PMID 22715409)
- DER-1 affects the susceptibility to Vitamin K 3 (PMID 22715409)
- DHC16F affects the susceptibility to Vitamin K 3 (PMID 22715409)
- DISCO-R affects the susceptibility to Vitamin K 3 (PMID 22715409)
- DNC affects the susceptibility to Vitamin K 3 (PMID 22715409)
- DP affects the susceptibility to Vitamin K 3 (PMID 22715409)
- DPR2 affects the susceptibility to Vitamin K 3 (PMID 22715409)
- DR affects the susceptibility to Vitamin K 3 (PMID 22715409)
- DRK affects the susceptibility to Vitamin K 3 (PMID 22715409)
- DRM affects the susceptibility to Vitamin K 3 (PMID 22715409)
- E23 affects the susceptibility to Vitamin K 3 (PMID 22715409)
- ED affects the susceptibility to Vitamin K 3 (PMID 22715409)
- EDEM2 affects the susceptibility to Vitamin K 3 (PMID 22715409)
- EIP63F-1 affects the susceptibility to Vitamin K 3 (PMID 22715409)
- EIP75B results in decreased susceptibility to Vitamin K 3 (PMID 22496853)
- ENA affects the susceptibility to Vitamin K 3 (PMID 22496853, 22715409)
- ENS affects the susceptibility to Vitamin K 3 (PMID 22715409)
- ERM affects the susceptibility to Vitamin K 3 (PMID 22715409)
- ESG affects the susceptibility to Vitamin K 3 (PMID 22715409)
- FAN affects the susceptibility to Vitamin K 3 (PMID 22715409)
- FEND affects the susceptibility to Vitamin K 3 (PMID 22715409)
- FILI affects the susceptibility to Vitamin K 3 (PMID 22715409)
- FOR affects the susceptibility to Vitamin K 3 (PMID 22715409)
- FRED affects the susceptibility to Vitamin K 3 (PMID 22715409)
- FRQ1 affects the susceptibility to Vitamin K 3 (PMID 22715409)
- FRU affects the susceptibility to Vitamin K 3 (PMID 22715409)
- FT affects the susceptibility to Vitamin K 3 (PMID 22715409)
- FUR1 affects the susceptibility to Vitamin K 3 (PMID 22715409)
- GLI affects the susceptibility to Vitamin K 3 (PMID 22715409)
- GLURIB affects the susceptibility to Vitamin K 3 (PMID 22715409)
- GR57A affects the susceptibility to Vitamin K 3 (PMID 22715409)
- GR59D affects the susceptibility to Vitamin K 3 (PMID 22715409)
- GR64B affects the susceptibility to Vitamin K 3 (PMID 22715409)
- GRAF affects the susceptibility to Vitamin K 3 (PMID 22715409)
- HBN results in increased susceptibility to Vitamin K 3 (PMID 22496853)
- HEP affects the susceptibility to Vitamin K 3 (PMID 22715409)
- HEX-T2 affects the susceptibility to Vitamin K 3 (PMID 22715409)
- HRS affects the susceptibility to Vitamin K 3 (PMID 22715409)
- HRY affects the susceptibility to Vitamin K 3 (PMID 22715409)
- IF affects the susceptibility to Vitamin K 3 (PMID 22715409)
- IM18 affects the susceptibility to Vitamin K 3 (PMID 22715409)
- IP259 affects the susceptibility to Vitamin K 3 (PMID 22715409)
- IR11A affects the susceptibility to Vitamin K 3 (PMID 22715409)
- IR25A affects the susceptibility to Vitamin K 3 (PMID 22715409)
- JUS affects the susceptibility to Vitamin K 3 (PMID 22715409)
- JVL affects the susceptibility to Vitamin K 3 (PMID 22715409)
- KEK1 affects the susceptibility to Vitamin K 3 (PMID 22715409)
- KEK3 affects the susceptibility to Vitamin K 3 (PMID 22715409)
- KEK5 affects the susceptibility to Vitamin K 3 (PMID 22715409)
- KIF19A affects the susceptibility to Vitamin K 3 (PMID 22715409)
- KLP59C affects the susceptibility to Vitamin K 3 (PMID 22715409)
- KTUB affects the susceptibility to Vitamin K 3 (PMID 22715409)
- KU80 affects the susceptibility to Vitamin K 3 (PMID 22715409)
- LACE affects the susceptibility to Vitamin K 3 (PMID 22715409)
- LAR affects the susceptibility to Vitamin K 3 (PMID 22715409)
- LILLI affects the susceptibility to Vitamin K 3 (PMID 22715409)
- LNCRNA:CR31044 affects the susceptibility to Vitamin K 3 (PMID 22715409)
- LNCRNA:CR33948 affects the susceptibility to Vitamin K 3 (PMID 22715409)
- LNCRNA:ROX2 affects the susceptibility to Vitamin K 3 (PMID 22715409)
- LSP1BETA affects the susceptibility to Vitamin K 3 (PMID 22715409)
- MAD affects the susceptibility to Vitamin K 3 (PMID 22715409)
- MCR affects the susceptibility to Vitamin K 3 (PMID 22715409)
- MIR-31B affects the susceptibility to Vitamin K 3 (PMID 22715409)
- MIR-967 affects the susceptibility to Vitamin K 3 (PMID 22715409)
- MIR-985 affects the susceptibility to Vitamin K 3 (PMID 22715409)
- MIR-IAB-4 affects the susceptibility to Vitamin K 3 (PMID 22715409)
- MMD affects the susceptibility to Vitamin K 3 (PMID 22715409)
- MMP1 affects the susceptibility to Vitamin K 3 (PMID 22715409)
- MNB affects the susceptibility to Vitamin K 3 (PMID 22715409)
- MRP affects the susceptibility to Vitamin K 3 (PMID 22715409)
- MRPL3 affects the susceptibility to Vitamin K 3 (PMID 22715409)
- MSI affects the susceptibility to Vitamin K 3 (PMID 22715409)
- MSP300 affects the susceptibility to Vitamin K 3 (PMID 22715409)
- MUC96D affects the susceptibility to Vitamin K 3 (PMID 22715409)
- MUR2B affects the susceptibility to Vitamin K 3 (PMID 22715409)
- MYO10A affects the susceptibility to Vitamin K 3 (PMID 22715409)
- NACHRALPHA1 affects the susceptibility to Vitamin K 3 (PMID 22715409)
- NACHRALPHA7 affects the susceptibility to Vitamin K 3 (PMID 22715409)
- ND-B17 affects the susceptibility to Vitamin K 3 (PMID 22715409)
- NHT affects the susceptibility to Vitamin K 3 (PMID 22715409)
- NIMA affects the susceptibility to Vitamin K 3 (PMID 22715409)
- NOS affects the susceptibility to Vitamin K 3 (PMID 22715409)
- OATP30B affects the susceptibility to Vitamin K 3 (PMID 22715409)
- OBP28A affects the susceptibility to Vitamin K 3 (PMID 22715409)
- ODD affects the susceptibility to Vitamin K 3 (PMID 22715409)
- OR35A affects the susceptibility to Vitamin K 3 (PMID 22715409)
- OR67C affects the susceptibility to Vitamin K 3 (PMID 22715409)
- OSI21 affects the susceptibility to Vitamin K 3 (PMID 22715409)
- OVO affects the susceptibility to Vitamin K 3 (PMID 22715409)
- PARA affects the susceptibility to Vitamin K 3 (PMID 22715409)
- PDM2 affects the susceptibility to Vitamin K 3 (PMID 22715409)
- PDM3 affects the susceptibility to Vitamin K 3 (PMID 22715409)
- PER affects the susceptibility to Vitamin K 3 (PMID 22715409)
- PGANT5 affects the susceptibility to Vitamin K 3 (PMID 22715409)
- PGK affects the susceptibility to Vitamin K 3 (PMID 22715409)
- PHAE2 affects the susceptibility to Vitamin K 3 (PMID 22715409)
- PIEZO affects the susceptibility to Vitamin K 3 (PMID 22715409)
- PKC98E affects the susceptibility to Vitamin K 3 (PMID 22715409)
- PPK23 affects the susceptibility to Vitamin K 3 (PMID 22715409)
- PPN58A affects the susceptibility to Vitamin K 3 (PMID 22715409)
- PROC-R affects the susceptibility to Vitamin K 3 (PMID 22715409)
- PROD affects the susceptibility to Vitamin K 3 (PMID 22715409)
- PROTB affects the susceptibility to Vitamin K 3 (PMID 22715409)
- PVF1 affects the susceptibility to Vitamin K 3 (PMID 22715409)
- PVF2 affects the susceptibility to Vitamin K 3 (PMID 22715409)
- QTC affects the susceptibility to Vitamin K 3 (PMID 22715409)
- R affects the susceptibility to Vitamin K 3 (PMID 22715409)
- RAB8 affects the susceptibility to Vitamin K 3 (PMID 22715409)
- RAPGAP1 affects the susceptibility to Vitamin K 3 (PMID 22715409)
- RBFOX1 affects the susceptibility to Vitamin K 3 (PMID 22715409)
- RBP9 affects the susceptibility to Vitamin K 3 (PMID 22715409)
- R-CUP affects the susceptibility to Vitamin K 3 (PMID 22715409)
- RDGA affects the susceptibility to Vitamin K 3 (PMID 22715409)
- REF2 affects the susceptibility to Vitamin K 3 (PMID 22715409)
- REPH affects the susceptibility to Vitamin K 3 (PMID 22715409)
- RHOGAPP190 affects the susceptibility to Vitamin K 3 (PMID 22715409)
- ROBO1 affects the susceptibility to Vitamin K 3 (PMID 22715409)
- ROLS affects the susceptibility to Vitamin K 3 (PMID 22715409)
- RPL37A affects the susceptibility to Vitamin K 3 (PMID 22715409)
- RPL5 affects the susceptibility to Vitamin K 3 (PMID 22715409)
- RPS26 affects the susceptibility to Vitamin K 3 (PMID 22715409)
- RPS27A affects the susceptibility to Vitamin K 3 (PMID 22715409)
- RRP6 affects the susceptibility to Vitamin K 3 (PMID 22715409)
- RUN affects the susceptibility to Vitamin K 3 (PMID 22715409)
- S6K affects the susceptibility to Vitamin K 3 (PMID 22715409)
- SALA affects the susceptibility to Vitamin K 3 (PMID 22715409)
- SALM affects the susceptibility to Vitamin K 3 (PMID 22715409)
- SALR affects the susceptibility to Vitamin K 3 (PMID 22715409)
- SANO affects the susceptibility to Vitamin K 3 (PMID 22715409)
- SARM affects the susceptibility to Vitamin K 3 (PMID 22715409)
- SCRAMB1 affects the susceptibility to Vitamin K 3 (PMID 22715409)
- SCW affects the susceptibility to Vitamin K 3 (PMID 22715409)
- SEMA1A affects the susceptibility to Vitamin K 3 (PMID 22715409)
- SEMA5C affects the susceptibility to Vitamin K 3 (PMID 22715409)
- SGS4 affects the susceptibility to Vitamin K 3 (PMID 22715409)
- SH affects the susceptibility to Vitamin K 3 (PMID 22715409)
- SHAKB affects the susceptibility to Vitamin K 3 (PMID 22715409)
- SHAWN affects the susceptibility to Vitamin K 3 (PMID 22715409)
- SIMJ affects the susceptibility to Vitamin K 3 (PMID 22715409)
- SIX4 affects the susceptibility to Vitamin K 3 (PMID 22715409)
- SK affects the susceptibility to Vitamin K 3 (PMID 22715409)
- SKADU affects the susceptibility to Vitamin K 3 (PMID 22715409)
- SL affects the susceptibility to Vitamin K 3 (PMID 22715409)
- S-LAP3 affects the susceptibility to Vitamin K 3 (PMID 22715409)
- SLF affects the susceptibility to Vitamin K 3 (PMID 22715409)
- SLP1 affects the susceptibility to Vitamin K 3 (PMID 22715409)
- SLP2 affects the susceptibility to Vitamin K 3 (PMID 22715409)
- SMG5 affects the susceptibility to Vitamin K 3 (PMID 22715409)
- SMP-30 affects the susceptibility to Vitamin K 3 (PMID 22715409)
- SNA affects the susceptibility to Vitamin K 3 (PMID 22715409)
- SNCRNA:400 affects the susceptibility to Vitamin K 3 (PMID 22715409)
- SNPF affects the susceptibility to Vitamin K 3 (PMID 22715409)
- SNRNA:U5:23D affects the susceptibility to Vitamin K 3 (PMID 22715409)
- SOB affects the susceptibility to Vitamin K 3 (PMID 22715409)
- SOCS16D affects the susceptibility to Vitamin K 3 (PMID 22715409)
- SRPRBETA affects the susceptibility to Vitamin K 3 (PMID 22715409)
- SSP3 affects the susceptibility to Vitamin K 3 (PMID 22715409)
- STAI affects the susceptibility to Vitamin K 3 (PMID 22715409)
- STE:CG33236 affects the susceptibility to Vitamin K 3 (PMID 22715409)
- SU(W[A]) affects the susceptibility to Vitamin K 3 (PMID 22715409)
- TAF12L affects the susceptibility to Vitamin K 3 (PMID 22715409)
- TAM affects the susceptibility to Vitamin K 3 (PMID 22715409)
- T-CUP affects the susceptibility to Vitamin K 3 (PMID 22715409)
- TEKTIN-A affects the susceptibility to Vitamin K 3 (PMID 22715409)
- TEP1 affects the susceptibility to Vitamin K 3 (PMID 22715409)
- TIM17B2 affects the susceptibility to Vitamin K 3 (PMID 22715409)
- TKV affects the susceptibility to Vitamin K 3 (PMID 22715409)
- TNA affects the susceptibility to Vitamin K 3 (PMID 22715409)
- TNC affects the susceptibility to Vitamin K 3 (PMID 22715409)
- TOC affects the susceptibility to Vitamin K 3 (PMID 22715409)
- TRAF4 affects the susceptibility to Vitamin K 3 (PMID 22715409)
- TRE1 affects the susceptibility to Vitamin K 3 (PMID 22715409)
- TRNA:ARG-TCT-2-1 affects the susceptibility to Vitamin K 3 (PMID 22715409)
- TRNA:ASP-GTC-1-10 affects the susceptibility to Vitamin K 3 (PMID 22715409)
- TRNA:SER-AGA-1-1 affects the susceptibility to Vitamin K 3 (PMID 22715409)
- TTLL3A affects the susceptibility to Vitamin K 3 (PMID 22715409)
- TWDLC affects the susceptibility to Vitamin K 3 (PMID 22715409)
- UCP4A affects the susceptibility to Vitamin K 3 (PMID 22715409)
- UIF affects the susceptibility to Vitamin K 3 (PMID 22715409)
- UK114 affects the susceptibility to Vitamin K 3 (PMID 22715409)
- VERS affects the susceptibility to Vitamin K 3 (PMID 22715409)
- VHA100-3 affects the susceptibility to Vitamin K 3 (PMID 22715409)
- VHAPPA1-1 affects the susceptibility to Vitamin K 3 (PMID 22715409)
- VKG affects the susceptibility to Vitamin K 3 (PMID 22715409)
- WEK affects the susceptibility to Vitamin K 3 (PMID 22715409)
- WOR affects the susceptibility to Vitamin K 3 (PMID 22715409)
- WRY affects the susceptibility to Vitamin K 3 (PMID 22715409)
